2-acyl-4-prenylphloroglucinol 6-prenyltransferase
Rhea reaction RHEA:51776

Enzyme classification: EC 2.5.1.137, 2-acyl-4-prenylphloroglucinol 6-prenyltransferase
Equation: 4-prenylphlorisobutanophenone + dimethylallyl diphosphate = deoxycohumulone + diphosphate
Left side:
- 4-prenylphlorisobutanophenone [2-isobutyryl-4-prenylphloroglucinol]: CHEBI:134342; formula C15H20O4, charge 0; SMILES CC(C)=CCc1c(O)cc(O)c(C(=O)C(C)C)c1O
- dimethylallyl diphosphate [prenyl diphosphate(3−)]: CHEBI:57623; formula C5H9O7P2, charge -3; SMILES CC(C)=CCOP(=O)([O-])OP(=O)([O-])[O-]
Right side:
- deoxycohumulone: CHEBI:134353; formula C20H28O4, charge 0; SMILES CC(C)=CCc1c(O)c(CC=C(C)C)c(O)c(C(=O)C(C)C)c1O
- diphosphate [diphosphate(3−)]: CHEBI:33019; formula HO7P2, charge -3; SMILES O=P([O-])([O-])OP(=O)([O-])O
Reaction SMILES (left to right): CC(C)=CCC1=C(O)C(C(=O)C(C)C)=C(O)C=C1O.CC(C)=CCOP(=O)([O-])OP(=O)([O-])[O-]>>CC(C)=CCC1=C(O)C(CC=C(C)C)=C(O)C(C(=O)C(C)C)=C1O.O=P([O-])([O-])OP(=O)([O-])O
Status: approved, chemically balanced.
Cross-references: MetaCyc RXN-7813
Specific form of: a 2-acyl-4-prenylphloroglucinol + dimethylallyl diphosphate = a 2-acyl-4,6-diprenylphloroglucinol + diphosphate (RHEA:51756)

Literature: PMID:25564559
